Pathway figure: The Pickering emulsion-based cascade bioreactor (PEBR) for the precision treatment of GA
Paper: Enzymes assembled pickering emulsion as self-cascade bioreactor to reprogram inflammatory microenvironment for gouty arthritis therapy. Yuanru Liu, et al. J Nanobiotechnology. 2026;24(NA). PMC12822013, F1
Candidate Homo sapiens genes, from OCR of the figure and alias matching: CAT, TNF, NLRP3
Candidate Mus musculus genes, from OCR of the figure and alias matching: Cat, Tnf, Nlrp3, Msu

Caption: Schematic illustration of the Pickering emulsion-based cascade bioreactor (PEBR) for the precision treatment of GA. One-step ultrasonic self-assembly produces squalene-in-water droplets whose interface is densely packed with URI and CAT. This creates a self-cascade catalytic surface that rapidly dissolves MSU crystals while scavenging H2O2. Mannose ligands conjugated to DSPE-PEG direct the droplets to CD206-expressing inflammatory macrophages. The oil core co-delivers MTX inhibits ROS generation and NF-κB/NLRP3 signaling pathways, thereby down-regulating pro-inflammatory cytokines and promoting polarization toward the reparative M2 phenotype. Integrated cascade catalysis, targeted uptake, and macrophage reprogramming transform the GA microenvironment, providing a safe and clinically translatable platform for GA treatment
